Pathway figure: N-linked glycans are essential mediators of neuroinflammation
Paper: Emerging roles of N-linked glycosylation in brain physiology and disorders. Lindsey R Conroy, et al. Trends Endocrinol Metab. ;32(12):980-993. PMC8589112, F5

Caption: Neuroinflammation is one of the major drivers of neurogenerative diseases. Glial cells such as astrocytes and microglia contribute to this process by producing pro-inflammatory cytokines/chemokines to recruit and mount an immune response. They also generate reactive oxygen species and activate phagocytosis to clear cellular debris. Pro-inflammatory triggers activate signaling cascades such as NFκB, MAPK, and JAK/STAT pathways that initiate cytokine, chemokine, and nitric oxide synthase (iNOS) production in astrocytes. N-linked glycosylation is a modifier of NFκB, MAPK, JAK/STAT pathway components as well as participates in the production, trafficking, and interaction of cytokines/chemokines/iNOS. Released cytokines and chemokines can recruit and activate microglia by binding to their corresponding cell surface receptors. Cytokine ligand and receptor binding (such as IL-6 and IFN-γ) require N-linked glycosylation for the signaling transduction events that lead to expression of iNOS, intracellular release of Ca2+, NO, H2O2, cathepsin, and the action of phagocytosis. Collectively, N-linked glycans are an integral component of these neuroinflammatory pathways, especially in driving the release of pro-apoptotic factors that lead to neuronal cell death.
